MAP1 (SGD:S000004234)
GO-CAM causal activity model. Organism: Saccharomyces cerevisiae S288C.

Annotated activities:
- MAP1 has mRNA binding [PMID 21124907]
- MAP1 has metalloaminopeptidase activity [PMID 2246265]
- MAP1 acts in negative regulation of gene expression [PMID 21124907]
- MAP1 has zinc ion binding [PMID 30358795]
Other statements:
- MAP1 (located in cytoplasmic stress granule) [PMID 26777405]
- MAP1 (located in cytosolic ribosome) [PMID 11968008]